Phenylephrine tartrate
KEGG drug D08366
Also called: L-Phenylephrine tartrate; Boraline (TN)

## Properties
- Formula: C9H13NO2. C4H6O6
- Exact mass: 317.1111
- Mol weight: 317.29

## Efficacy
- Antihypotensive, Vasoconstrictor, alpha1-Adrenergic receptor agonist

## Targets
- ADRA1

## Pathways of the targets
- Calcium signaling pathway (hsa04020)
- Neuroactive ligand-receptor interaction (hsa04080)
- Adrenergic signaling in cardiomyocytes (hsa04261)
- Vascular smooth muscle contraction (hsa04270)

## Class
- Cardiovascular agent
- DG01703  Cardiotonic
- DG01702  Phenethylamine cardiotonic
- DG01456  Adrenergic receptor agonist
- DG01450  alpha-Adrenergic receptor agonist
- DG01448  alpha1-Adrenergic receptor agonist

## Classification
- Anatomical Therapeutic Chemical (ATC) classification > C CARDIOVASCULAR SYSTEM > C01 CARDIAC THERAPY > C01C CARDIAC STIMULANTS EXCL. CARDIAC GLYCOSIDES > C01CA Adrenergic and dopaminergic agents > C01CA06 Phenylephrine
- Anatomical Therapeutic Chemical (ATC) classification > C CARDIOVASCULAR SYSTEM > C05 VASOPROTECTIVES > C05A AGENTS FOR TREATMENT OF HEMORRHOIDS AND ANAL FISSURES FOR TOPICAL USE > C05AX Other agents for treatment of hemorrhoids and anal fissures for topical use > C05AX06 Phenylephrine
- Anatomical Therapeutic Chemical (ATC) classification > R RESPIRATORY SYSTEM > R01 NASAL PREPARATIONS > R01A DECONGESTANTS AND OTHER NASAL PREPARATIONS FOR TOPICAL USE > R01AA Sympathomimetics, plain > R01AA04 Phenylephrine
- Anatomical Therapeutic Chemical (ATC) classification > R RESPIRATORY SYSTEM > R01 NASAL PREPARATIONS > R01A DECONGESTANTS AND OTHER NASAL PREPARATIONS FOR TOPICAL USE > R01AB Sympathomimetics, combinations excl. corticosteroids > R01AB01 Phenylephrine
- Anatomical Therapeutic Chemical (ATC) classification > R RESPIRATORY SYSTEM > R01 NASAL PREPARATIONS > R01B NASAL DECONGESTANTS FOR SYSTEMIC USE > R01BA Sympathomimetics > R01BA03 Phenylephrine
- Anatomical Therapeutic Chemical (ATC) classification > S SENSORY ORGANS > S01 OPHTHALMOLOGICALS > S01F MYDRIATICS AND CYCLOPLEGICS > S01FB Sympathomimetics excl. antiglaucoma preparations > S01FB01 Phenylephrine
- Anatomical Therapeutic Chemical (ATC) classification > S SENSORY ORGANS > S01 OPHTHALMOLOGICALS > S01G DECONGESTANTS AND ANTIALLERGICS > S01GA Sympathomimetics used as decongestants > S01GA05 Phenylephrine
- Drug groups > Cardiovascular agent > DG01703  Cardiotonic > DG01702  Phenethylamine cardiotonic > DG00215  Phenylephrine
- Drug groups > Cardiovascular agent > DG01456  Adrenergic receptor agonist > DG01450  alpha-Adrenergic receptor agonist > DG01448  alpha1-Adrenergic receptor agonist > DG00215  Phenylephrine
- Target-based classification of drugs > G Protein-coupled receptors > Rhodopsin family > Adrenaline > ADRA1

## Comment
- Phenethylamine derivative
- See
- ATC code: C01CA06 C05AX06 R01AA04 R01AB01 R01BA03 S01FB01 S01GA05
- Chemical structure group: DG00215
- Product (DG00215): D00511<JP/US>

## Cross-references
- CAS: 13998-27-1
- PubChem: 96025052
- LigandBox: D08366
- NIKKAJI: J220.439H
